Curated chemical-gene interactions, Comparative Toxicogenomics Database
Organism: organism not stated

The compound results in decreased activity of protein:
- C5 (PMID 19194881)

Compound: rEV576 protein, tick (MeSH C539676)
